1-(9Z,12Z,15Z-octadecatrienoyl)-sn-glycero-3-phosphocholine (cpd25194) in ModelSEED biochemistry

formula C26H48NO7P, charge 0, mass 517.0; SMILES CC/C=C\C/C=C\C/C=C\CCCCCCCC(=O)OC[C@@H](O)COP(=O)([O-])OCC[N+](C)(C)C; InChIKey WKQNRCYKYCKESD-YVHLTTHBSA-N

Synonyms: (2R)-2-hydroxy-3-{[(9Z,12Z,15Z)-octadeca-9,12,15-trienoyl]oxy}propyl 2-(trimethylazaniumyl)ethyl phosphate; 1-18:3-2-lysophosphatidylcholine; 1-18:3-LysoPC; 1-18:3-lysoPC; 1-18:3-lysophosphatidylcholine; 1-[(9Z,12Z,15Z)-octadec-9,12,15-trienoyl]-sn-glycero-3-phosphocholine; 1-[(9Z,12Z,15Z)-octadecatrienoyl]-sn-glycero-3-phosphocholine; 1-alpha-Linolenoyl-glycero-3-phosphocholine

MetaCyc CPD-8348; ChEBI 133456

Formed in:
- H2O [inside] + ATP [inside] + 1-(9Z,12Z,15Z-octadecatrienoyl)-sn-glycero-3-phosphocholine [inside] => ADP [inside] + Phosphate [inside] + H+ [inside] + 1-(9Z,12Z,15Z-octadecatrienoyl)-sn-glycero-3-phosphocholine [outside] (rxn18285, EC 3.6.3.1)
- 1,2-(9Z,12Z,15Z-octadecatrienoyl)-sn-glycero-3-phosphocholine + 1-14:0-2-lysophosphatidylcholine <=> 1-(9Z,12Z,15Z-octadecatrienoyl)-sn-glycero-3-phosphocholine + 1-tetradecanoyl-2-(9Z,12Z,15Z-octadecatrienoyl)-sn-glycero-3-phosphocholine (rxn56330)